SOX5
Organism: Homo sapiens
Identifier: P35711
Protein name: Transcription factor SOX-5

Regulation collected from pathway and interaction resources:
1. AR (Androgen receptor) regulates transcription of SOX5 [HTRIdb; PMID 20610535]
2. E2F4 (Transcription factor E2F4) regulates transcription of SOX5 [HTRIdb; PMID 17531812]
3. FOXP3 (Forkhead box protein P3) regulates transcription of SOX5 [HTRIdb; PMID 20554955]
4. MKX (Homeobox protein Mohawk) induces transcription of SOX5 [SIGNOR; PMID 33115953]
5. SNAI2 (Zinc finger protein SNAI2) represses transcription of SOX5 [NTNU.Curated; PMID 21645238]
6. TCF7L2 (Transcription factor 7-like 2) induces transcription of SOX5 [Pavlidis2021; PMID 23295773]
7. WWTR1 (WW domain-containing transcription regulator protein 1) represses transcription of SOX5 [Pavlidis2021; PMID 29511023]
8. YAP1 (Transcriptional coactivator YAP1) represses transcription of SOX5 [Pavlidis2021; PMID 29511023]
9. hsa-miR-132 targets the mRNA of SOX5 [miRTarBase; PMID 25305446]
10. hsa-miR-15a-5p targets the mRNA of SOX5 [miRTarBase; PMID 25305446]
11. hsa-miR-16 targets the mRNA of SOX5 [miRTarBase; PMID 25305446]
12. hsa-miR-194-5p targets the mRNA of SOX5 [miRTarBase; PMID 22396742]
13. hsa-miR-21 targets the mRNA of SOX5 [miRTarBase, miRecords; PMID 19013014]
14. Binding partners, no direction known: CRX [HuRI, IntAct; PMID 25416956, 31515488]; SMAD1 [HPRD, SPIKE; PMID 15231748]; SMAD5 [HPRD, SPIKE; PMID 15231748]; SMAD7 [HPRD, SPIKE; PMID 15231748]; TLE5 [HuRI, InnateDB, IntAct; PMID 25416956]

Intercellular roles and location: intracellular